Git1 (MGI:MGI:1927140)
GO-CAM causal activity model. Organism: Mus musculus.

Annotated activities:
- Git1 acts causally upstream of or within dendritic spine development [sequence orthology: PMID 17310244]
- Git1 acts causally upstream of or within ephrin receptor signaling pathway [direct assay: PMID 17310244]
- Git1 acts causally upstream of or within immunological synapse formation [sequence orthology: PMID 17310244]
- Git1 has protein binding; input Arhgef7 [physical interaction: PMID 10428811]
- Git1 has protein-containing complex binding; input Git2 [physical interaction: PMID 17310244]
- Git1 has protein-containing complex binding; input Ephb1 [physical interaction: PMID 17310244]
- Git1 has protein-containing complex binding; input Nck2 [physical interaction: PMID 17310244]